A compound

## Properties
Formula: C7H12O5
Exact mass: 176.0685
Mol weight: 176.17

## Reactions
this compound + CoA <=> Pentanoyl-CoA + H2O + Glyoxylate (R03040, EC 2.3.3.12)

## Pathways
Glyoxylate and dicarboxylate metabolism (map00630)

## Classification
Lipids > FA  Fatty acyls > FA01 Fatty Acids and Conjugates > FA0117 Dicarboxylic acids

Name of this compound: 3-Propylmalate
KEGG compound C02123
Also called: 3-Propylmalic acid

## Cross-references
PubChem: 5202
ChEBI: 15594 30850
LIPIDMAPS: LMFA01170064
J-GLOBAL: J2.735.522F
